Automatic matches of the figure's words to Homo sapiens gene names (unchecked): IRS1, PTEN, RHEB, TSC2, TSC1, PDK1, MTOR, DEPTOR, ULK1, MLST8, RICTOR

Caption: mTOR signaling pathway
Paper: First reported double drug–drug interaction in a cancer renal patient under everolimus treatment: therapeutic drug monitoring and review of literature. Eduard Fort-Casamartina, et al. Eur J Med Res. 2023;28:202. PMC10308769, F1
Pathway figure: First reported double drug–drug interaction in a cancer renal patient under everolimus treatment: therapeutic drug monitoring and review of literature
